Organism: Saccharomyces cerevisiae S288C
Source: Saccharomyces Genome Database (part 2 of 3)

- SNT2 (YGL131C), DNA-binding E3 ubiquitin-protein ligase SNT2: chromatin immunoprecipitation-chip, cellular response to heat
- YGL138C, uncharacterized protein: chromatin immunoprecipitation-chip, cellular response to heat
- FLC3 (YGL139W), putative flavin adenine dinucleotide transporter: chromatin immunoprecipitation-chip, cellular response to heat
- MRF1 (YGL143C), Mrf1p: chromatin immunoprecipitation-chip, cellular response to heat
- RRT6 (YGL146C), Rrt6p: chromatin immunoprecipitation-chip, cellular response to heat
- PEX14 (YGL153W), Pex14p: chromatin immunoprecipitation-chip, cellular response to heat
- CUP2 (YGL166W), Cup2p: chromatin immunoprecipitation-chip, cellular response to heat
- YGL188C-A, uncharacterized protein: chromatin immunoprecipitation-chip, cellular response to heat
- IME4 (YGL192W), mRNA (N6-adenosine)-methyltransferase: chromatin immunoprecipitation-chip, cellular response to heat
- HOS2 (YGL194C), histone deacetylase HOS2: chromatin immunoprecipitation-chip, cellular response to heat
- MDS3 (YGL197W), Mds3p: chromatin immunoprecipitation-chip, cellular response to heat
- EMP24 (YGL200C), Emp24p: chromatin immunoprecipitation-chip, cellular response to heat
- YPT32 (YGL210W), Rab family GTPase YPT32: chromatin immunoprecipitation-chip, cellular response to heat
- NCS6 (YGL211W), Ncs6p: chromatin immunoprecipitation-chip, cellular response to heat
- SKI8 (YGL213C), SKI complex subunit WD repeat protein SKI8: chromatin immunoprecipitation-chip, cellular response to heat
- BOL2 (YGL220W), Bol2p: chromatin immunoprecipitation-chip, cellular response to heat
- NIF3 (YGL221C), Nif3p: chromatin immunoprecipitation-chip, cellular response to heat
- VID30 (YGL227W), glucose-induced degradation complex subunit VID30: chromatin immunoprecipitation-chip, cellular response to heat
- SEC15 (YGL233W), Rab GTPase-binding exocyst subunit SEC15: chromatin immunoprecipitation-chip, cellular response to heat
- YGL235W, uncharacterized protein: chromatin immunoprecipitation-chip, cellular response to heat
- HAP2 (YGL237C), transcription activator HAP2: chromatin immunoprecipitation-chip, cellular response to heat
- GUS1 (YGL245W), glutamate--tRNA ligase GUS1: chromatin immunoprecipitation-chip, cellular response to heat
- RAI1 (YGL246C), decapping nuclease: chromatin immunoprecipitation-chip, cellular response to heat
- MUP1 (YGR055W), Mup1p: chromatin immunoprecipitation-chip, cellular response to heat
- ADE6 (YGR061C), phosphoribosylformylglycinamidine synthase: chromatin immunoprecipitation-chip, cellular response to heat
- COX18 (YGR062C), membrane insertase COX18: chromatin immunoprecipitation-chip, cellular response to heat
- CTT1 (YGR088W), catalase T: chromatin immunoprecipitation-chip, cellular response to heat
- GTF1 (YGR102C), glutamyl-tRNA(Gln) amidotransferase subunit F: chromatin immunoprecipitation-chip, cellular response to heat
- YGR111W, uncharacterized protein: chromatin immunoprecipitation-chip, cellular response to heat
- YGR117C, uncharacterized protein: chromatin immunoprecipitation-chip, cellular response to heat
- RPS23A (YGR118W), 40S ribosomal protein uS12 RPS23A: chromatin immunoprecipitation-chip, cellular response to heat
- YGR121W-A, uncharacterized protein: chromatin immunoprecipitation-chip, cellular response to heat
- CAF130 (YGR134W), CCR4-NOT core subunit CAF130: chromatin immunoprecipitation-chip, cellular response to heat
- YGR146C-A, uncharacterized protein: chromatin immunoprecipitation-chip, cellular response to heat
- RTS3 (YGR161C), Rts3p: chromatin immunoprecipitation-chip, cellular response to heat
- SLI1 (YGR212W), N-acetyltransferase: chromatin immunoprecipitation-chip, cellular response to heat
- RPS0A (YGR214W), 40S ribosomal protein uS2 RPS0A: chromatin immunoprecipitation-chip, cellular response to heat
- RSM27 (YGR215W), mitochondrial 37S ribosomal protein mS33 RSM27: chromatin immunoprecipitation-chip, cellular response to heat
- PET54 (YGR222W), Pet54p: chromatin immunoprecipitation-chip, cellular response to heat
- SPG1 (YGR236C), Spg1p: chromatin immunoprecipitation-chip, cellular response to heat
- YGR240C-A, uncharacterized protein: chromatin immunoprecipitation-chip, cellular response to heat
- FOL2 (YGR267C), GTP cyclohydrolase I: chromatin immunoprecipitation-chip, cellular response to heat
- HUA1 (YGR268C), Hua1p: chromatin immunoprecipitation-chip, cellular response to heat
- TAF1 (YGR274C), histone acetyltransferase: chromatin immunoprecipitation-chip, cellular response to heat
- RNH70 (YGR276C), Rnh70p: chromatin immunoprecipitation-chip, cellular response to heat
- ERV29 (YGR284C), protein ERV29: chromatin immunoprecipitation-chip, cellular response to heat
- MAL11 (YGR289C), alpha-glucoside permease: chromatin immunoprecipitation-chip, cellular response to heat
- STE20 (YHL007C), mitogen-activated protein kinase kinase kinase kinase STE20: chromatin immunoprecipitation-chip, cellular response to heat
- YHL015W-A, uncharacterized protein: chromatin immunoprecipitation-chip, cellular response to heat
- DUR3 (YHL016C), Dur3p: chromatin immunoprecipitation-chip, cellular response to heat
- YHL017W, uncharacterized protein: chromatin immunoprecipitation-chip, cellular response to heat
- APM2 (YHL019C), Apm2p: chromatin immunoprecipitation-chip, cellular response to heat
- OPI1 (YHL020C), transcriptional regulator OPI1: chromatin immunoprecipitation-chip, cellular response to heat
- NPR3 (YHL023C), Npr3p: chromatin immunoprecipitation-chip, cellular response to heat
- SNF6 (YHL025W), Snf6p: chromatin immunoprecipitation-chip, cellular response to heat
- WSC4 (YHL028W), Wsc4p: chromatin immunoprecipitation-chip, cellular response to heat
- OCA5 (YHL029C), Oca5p: chromatin immunoprecipitation-chip, cellular response to heat
- VMR1 (YHL035C), putative ATP-binding cassette multidrug transporter VMR1: chromatin immunoprecipitation-chip, cellular response to heat
- CBP2 (YHL038C), Cbp2p: chromatin immunoprecipitation-chip, cellular response to heat
- YHL050C, uncharacterized protein: chromatin immunoprecipitation-chip, cellular response to heat
- GPA1 (YHR005C), guanine nucleotide-binding protein subunit alpha: chromatin immunoprecipitation-chip, cellular response to heat
- YHR007C-A, uncharacterized protein: chromatin immunoprecipitation-chip, cellular response to heat
- RPL27A (YHR010W), 60S ribosomal protein eL27 RPL27A: chromatin immunoprecipitation-chip, cellular response to heat
- RPS27B (YHR021C), 40S ribosomal protein eS27 RPS27B: chromatin immunoprecipitation-chip, cellular response to heat
- DAP2 (YHR028C), dipeptidyl aminopeptidase: chromatin immunoprecipitation-chip, cellular response to heat
- YHR033W, putative glutamate 5-kinase: chromatin immunoprecipitation-chip, cellular response to heat
- VMA10 (YHR039C-A), H(+)-transporting V1 sector ATPase subunit G: chromatin immunoprecipitation-chip, cellular response to heat
- SRB2 (YHR041C), Srb2p: chromatin immunoprecipitation-chip, cellular response to heat
- NCP1 (YHR042W), NADPH--hemoprotein reductase: chromatin immunoprecipitation-chip, cellular response to heat
- CPR2 (YHR057C), peptidylprolyl isomerase CPR2: chromatin immunoprecipitation-chip, cellular response to heat
- GIC1 (YHR061C), Gic1p: chromatin immunoprecipitation-chip, cellular response to heat
- SAM35 (YHR083W), SAM complex subunit SAM35: chromatin immunoprecipitation-chip, cellular response to heat
- MSR1 (YHR091C), arginine--tRNA ligase MSR1: chromatin immunoprecipitation-chip, cellular response to heat
- PAL2 (YHR097C), Pal2p: chromatin immunoprecipitation-chip, cellular response to heat
- KIC1 (YHR102W), putative serine/threonine protein kinase KIC1: chromatin immunoprecipitation-chip, cellular response to heat
- CDC12 (YHR107C), septin CDC12: chromatin immunoprecipitation-chip, cellular response to heat
- GGA2 (YHR108W), phosphatidylinositol 4-phosphate-binding protein: chromatin immunoprecipitation-chip, cellular response to heat
- DMA1 (YHR115C), ubiquitin-conjugating protein DMA1: chromatin immunoprecipitation-chip, cellular response to heat
- COX23 (YHR116W), Cox23p: chromatin immunoprecipitation-chip, cellular response to heat
- FUR1 (YHR128W), uracil phosphoribosyltransferase: chromatin immunoprecipitation-chip, cellular response to heat
- SPL2 (YHR136C), Spl2p: chromatin immunoprecipitation-chip, cellular response to heat
- PRP8 (YHR165C), U4/U6-U5 snRNP complex subunit PRP8: chromatin immunoprecipitation-chip, cellular response to heat
- ATG7 (YHR171W), Atg7p: chromatin immunoprecipitation-chip, cellular response to heat
- YHR175W-A, uncharacterized protein: chromatin immunoprecipitation-chip, cellular response to heat
- GND1 (YHR183W), phosphogluconate dehydrogenase (decarboxylating) GND1: chromatin immunoprecipitation-chip, cellular response to heat
- IKI1 (YHR187W), Elongator subunit IKI1: chromatin immunoprecipitation-chip, cellular response to heat
- GPI16 (YHR188C), GPI-anchor transamidase subunit GPI16: chromatin immunoprecipitation-chip, cellular response to heat
- PTH1 (YHR189W), aminoacyl-tRNA hydrolase: chromatin immunoprecipitation-chip, cellular response to heat
- ERG9 (YHR190W), bifunctional farnesyl-diphosphate farnesyltransferase/squalene synthase: chromatin immunoprecipitation-chip, cellular response to heat
- LNP1 (YHR192W), Lnp1p: chromatin immunoprecipitation-chip, cellular response to heat
- NVJ1 (YHR195W), Nvj1p: chromatin immunoprecipitation-chip, cellular response to heat
- AIM18 (YHR198C), Aim18p: chromatin immunoprecipitation-chip, cellular response to heat
- NBL1 (YHR199C-A), borealin: chromatin immunoprecipitation-chip, cellular response to heat
- RPN10 (YHR200W), proteasome regulatory particle base subunit RPN10: chromatin immunoprecipitation-chip, cellular response to heat
- SMN1 (YHR202W), Smn1p: chromatin immunoprecipitation-chip, cellular response to heat
- RPS4B (YHR203C), 40S ribosomal protein eS4 RPS4B: chromatin immunoprecipitation-chip, cellular response to heat
- SKN7 (YHR206W), kinase-regulated stress-responsive transcription factor SKN7: chromatin immunoprecipitation-chip, cellular response to heat
- CRG1 (YHR209W), S-adenosylmethionine-dependent methyltransferase: chromatin immunoprecipitation-chip, cellular response to heat
- YHR213W-B, uncharacterized protein: chromatin immunoprecipitation-chip, cellular response to heat
- TIR3 (YIL011W), Tir3p: chromatin immunoprecipitation-chip, cellular response to heat
- FAF1 (YIL019W), Faf1p: chromatin immunoprecipitation-chip, cellular response to heat
- ATG45 (YIL024C), Atg45p: chromatin immunoprecipitation-chip, cellular response to heat
- GVP36 (YIL041W), Gvp36p: chromatin immunoprecipitation-chip, cellular response to heat
- PKP1 (YIL042C), protein kinase PKP1: chromatin immunoprecipitation-chip, cellular response to heat
- CBR1 (YIL043C), cytochrome-b5 reductase: chromatin immunoprecipitation-chip, cellular response to heat
- AGE2 (YIL044C), GTPase-activating protein AGE2: chromatin immunoprecipitation-chip, cellular response to heat
- YIL046W-A, uncharacterized protein: chromatin immunoprecipitation-chip, cellular response to heat
- VHR1 (YIL056W), Vhr1p: chromatin immunoprecipitation-chip, cellular response to heat
- ARC15 (YIL062C), Arc15p: chromatin immunoprecipitation-chip, cellular response to heat
- FIS1 (YIL065C), Fis1p: chromatin immunoprecipitation-chip, cellular response to heat
- YIL067C, uncharacterized protein: chromatin immunoprecipitation-chip, cellular response to heat
- RPS24B (YIL069C), 40S ribosomal protein eS24 RPS24B: chromatin immunoprecipitation-chip, cellular response to heat
- SEC28 (YIL076W), coatomer subunit epsilon: chromatin immunoprecipitation-chip, cellular response to heat
- KTR7 (YIL085C), putative mannosyltransferase: chromatin immunoprecipitation-chip, cellular response to heat
- AVT7 (YIL088C), Avt7p: chromatin immunoprecipitation-chip, cellular response to heat
- ICE2 (YIL090W), Ice2p: chromatin immunoprecipitation-chip, cellular response to heat
- AYR1 (YIL124W), acylglycerone-phosphate reductase: chromatin immunoprecipitation-chip, cellular response to heat
- STH1 (YIL126W), RSC chromatin remodeling complex ATPase subunit STH1: chromatin immunoprecipitation-chip, cellular response to heat
- MET18 (YIL128W), Met18p: chromatin immunoprecipitation-chip, cellular response to heat
- TAO3 (YIL129C), Tao3p: chromatin immunoprecipitation-chip, cellular response to heat
- RPL16A (YIL133C), 60S ribosomal protein uL13 RPL16A: chromatin immunoprecipitation-chip, cellular response to heat
- OM45 (YIL136W), Om45p: chromatin immunoprecipitation-chip, cellular response to heat
- SSL2 (YIL143C), TFIIH/NER complex ATPase/helicase subunit SSL2: chromatin immunoprecipitation-chip, cellular response to heat
- PAN6 (YIL145C), pantoate--beta-alanine ligase PAN6: chromatin immunoprecipitation-chip, cellular response to heat
- RRD1 (YIL153W), peptidylprolyl isomerase RRD1: chromatin immunoprecipitation-chip, cellular response to heat
- GUT2 (YIL155C), glycerol-3-phosphate dehydrogenase: chromatin immunoprecipitation-chip, cellular response to heat
- UBP7 (YIL156W), ubiquitin-specific protease UBP7: chromatin immunoprecipitation-chip, cellular response to heat
- COA1 (YIL157C), Coa1p: chromatin immunoprecipitation-chip, cellular response to heat
- IMA3 (YIL172C), oligo-1,6-glucosidase IMA3: chromatin immunoprecipitation-chip, cellular response to heat
- IST3 (YIR005W), U2 snRNP complex subunit IST3: chromatin immunoprecipitation-chip, cellular response to heat
- PAN1 (YIR006C), actin cytoskeleton-regulatory complex protein PAN1: chromatin immunoprecipitation-chip, cellular response to heat
- STS1 (YIR011C), Sts1p: chromatin immunoprecipitation-chip, cellular response to heat
- VLD1 (YIR014W), Vld1p: chromatin immunoprecipitation-chip, cellular response to heat
- YIR016W, uncharacterized protein: chromatin immunoprecipitation-chip, cellular response to heat
- YIR021W-A, uncharacterized protein: chromatin immunoprecipitation-chip, cellular response to heat
- HYR1 (YIR037W), peroxiredoxin HYR1: chromatin immunoprecipitation-chip, cellular response to heat
- OST1 (YJL002C), dolichyl-diphosphooligosaccharide--protein glycotransferase subunit OST1: chromatin immunoprecipitation-chip, cellular response to heat
- MAD3 (YJL013C), Mad3p: chromatin immunoprecipitation-chip, cellular response to heat
- TAD2 (YJL035C), tRNA(adenine34) deaminase: chromatin immunoprecipitation-chip, cellular response to heat
- YJL043W, uncharacterized protein: chromatin immunoprecipitation-chip, cellular response to heat
- LOG1 (YJL055W), Log1p: chromatin immunoprecipitation-chip, cellular response to heat
- COA3 (YJL062W-A), Coa3p: chromatin immunoprecipitation-chip, cellular response to heat
- MRPL8 (YJL063C), mitochondrial 54S ribosomal protein bL17m MRPL8: chromatin immunoprecipitation-chip, cellular response to heat
- MPM1 (YJL066C), Mpm1p: chromatin immunoprecipitation-chip, cellular response to heat
- YJL068C, S-formylglutathione hydrolase: chromatin immunoprecipitation-chip, cellular response to heat
- YJL077W-B, uncharacterized protein: chromatin immunoprecipitation-chip, cellular response to heat
- EXO70 (YJL085W), GTP-Rho binding exocyst subunit EXO70: chromatin immunoprecipitation-chip, cellular response to heat
- SIP4 (YJL089W), Sip4p: chromatin immunoprecipitation-chip, cellular response to heat
- PHO86 (YJL117W), Pho86p: chromatin immunoprecipitation-chip, cellular response to heat
- DAS1 (YJL149W), SCF ubiquitin ligase complex subunit DAS1: chromatin immunoprecipitation-chip, cellular response to heat
- MNN11 (YJL183W), alpha-1,6-mannosyltransferase: chromatin immunoprecipitation-chip, cellular response to heat
- RPL39 (YJL189W), 60S ribosomal protein eL39 RPL39: chromatin immunoprecipitation-chip, cellular response to heat
- CBP1 (YJL209W), Cbp1p: chromatin immunoprecipitation-chip, cellular response to heat
- PEX2 (YJL210W), ubiquitin-protein ligase peroxin 2: chromatin immunoprecipitation-chip, cellular response to heat
- OPT1 (YJL212C), oligopeptide transporter OPT1: chromatin immunoprecipitation-chip, cellular response to heat
- AVT1 (YJR001W), Avt1p: chromatin immunoprecipitation-chip, cellular response to heat
- LSO1 (YJR005C-A), Lso1p: chromatin immunoprecipitation-chip, cellular response to heat
- TDH2 (YJR009C), glyceraldehyde-3-phosphate dehydrogenase (phosphorylating) TDH2: chromatin immunoprecipitation-chip, cellular response to heat
- MET3 (YJR010W), sulfate adenylyltransferase: chromatin immunoprecipitation-chip, cellular response to heat
- GPI14 (YJR013W), glycosylphosphatidylinositol-alpha 1,4 mannosyltransferase I: chromatin immunoprecipitation-chip, cellular response to heat
- TMA22 (YJR014W), Tma22p: chromatin immunoprecipitation-chip, cellular response to heat
- ESS1 (YJR017C), peptidylprolyl isomerase ESS1: chromatin immunoprecipitation-chip, cellular response to heat
- TES1 (YJR019C), palmitoyl-CoA hydrolase: chromatin immunoprecipitation-chip, cellular response to heat
- MLO127 (YJR039W), Mlo127p: chromatin immunoprecipitation-chip, cellular response to heat
- SSC1 (YJR045C), Hsp70 family ATPase SSC1: chromatin immunoprecipitation-chip, cellular response to heat
- TAH11 (YJR046W), Tah11p: chromatin immunoprecipitation-chip, cellular response to heat
- CYC1 (YJR048W), cytochrome c isoform 1: chromatin immunoprecipitation-chip, cellular response to heat
- BFA1 (YJR053W), Bfa1p: chromatin immunoprecipitation-chip, cellular response to heat
- APS2 (YJR058C), Aps2p: chromatin immunoprecipitation-chip, cellular response to heat
- PTK2 (YJR059W), protein kinase PTK2: chromatin immunoprecipitation-chip, cellular response to heat
- CCT5 (YJR064W), chaperonin-containing T-complex subunit CCT5: chromatin immunoprecipitation-chip, cellular response to heat
- TOR1 (YJR066W), phosphatidylinositol kinase-related protein kinase TOR1: chromatin immunoprecipitation-chip, cellular response to heat
- OPI3 (YJR073C), bifunctional phosphatidyl-N-methylethanolamine N-methyltransferase/phosphatidyl-N-dimethylethanolamine N-methyltransferase: chromatin immunoprecipitation-chip, cellular response to heat
- MOG1 (YJR074W), Ran GTPase-binding protein MOG1: chromatin immunoprecipitation-chip, cellular response to heat
- HOC1 (YJR075W), alpha-1,6-mannosyltransferase: chromatin immunoprecipitation-chip, cellular response to heat
- MIR1 (YJR077C), Mir1p: chromatin immunoprecipitation-chip, cellular response to heat
- YJR084W, uncharacterized protein: chromatin immunoprecipitation-chip, cellular response to heat
- TMH11 (YJR085C), Tmh11p: chromatin immunoprecipitation-chip, cellular response to heat
- SOD1 (YJR104C), superoxide dismutase SOD1: chromatin immunoprecipitation-chip, cellular response to heat
- ADO1 (YJR105W), adenosine kinase: chromatin immunoprecipitation-chip, cellular response to heat
- YJR114W: chromatin immunoprecipitation-chip, cellular response to heat
- STE24 (YJR117W), zinc metalloprotease: chromatin immunoprecipitation-chip, cellular response to heat
- RPS5 (YJR123W), 40S ribosomal protein uS7 RPS5: chromatin immunoprecipitation-chip, cellular response to heat
- MGM101 (YJR144W), Mgm101p: chromatin immunoprecipitation-chip, cellular response to heat
- MET14 (YKL001C), adenylyl-sulfate kinase: chromatin immunoprecipitation-chip, cellular response to heat
- LAC1 (YKL008C), sphingosine N-acyltransferase LAC1: chromatin immunoprecipitation-chip, cellular response to heat
- SWD2 (YKL018W), WD-repeat containing protein SWD2: chromatin immunoprecipitation-chip, cellular response to heat
- URA6 (YKL024C), bifunctional uridylate/adenylate kinase: chromatin immunoprecipitation-chip, cellular response to heat
- PAN3 (YKL025C), PAN-complex poly(A)-binding subunit PAN3: chromatin immunoprecipitation-chip, cellular response to heat
- IXR1 (YKL032C), DNA-binding transcription repressor IXR1: chromatin immunoprecipitation-chip, cellular response to heat
- AIM26 (YKL037W), Aim26p: chromatin immunoprecipitation-chip, cellular response to heat
- PRI2 (YKL045W), DNA primase subunit PRI2: chromatin immunoprecipitation-chip, cellular response to heat
- SFK1 (YKL051W), Sfk1p: chromatin immunoprecipitation-chip, cellular response to heat
- ASK1 (YKL052C), Ask1p: chromatin immunoprecipitation-chip, cellular response to heat
- YKL096C-B, uncharacterized protein: chromatin immunoprecipitation-chip, cellular response to heat
- ABF1 (YKL112W), DNA-binding protein ABF1: chromatin immunoprecipitation-chip, cellular response to heat
- RCI50 (YKL133C), Rci50p: chromatin immunoprecipitation-chip, cellular response to heat
- ZRT3 (YKL175W), Zn(2+) transporter ZRT3: chromatin immunoprecipitation-chip, cellular response to heat
- SAC1 (YKL212W), phosphatidylinositol-3-phosphatase SAC1: chromatin immunoprecipitation-chip, cellular response to heat
- YKR005C, uncharacterized protein: chromatin immunoprecipitation-chip, cellular response to heat
- RPC37 (YKR025W), DNA-directed RNA polymerase III subunit C37: chromatin immunoprecipitation-chip, cellular response to heat
- SPO14 (YKR031C), phospholipase D: chromatin immunoprecipitation-chip, cellular response to heat
- GAP1 (YKR039W), amino acid permease GAP1: chromatin immunoprecipitation-chip, cellular response to heat
- SHB17 (YKR043C), sedoheptulose-bisphosphatase: chromatin immunoprecipitation-chip, cellular response to heat
- PLN1 (YKR046C), Pln1p: chromatin immunoprecipitation-chip, cellular response to heat
- NAP1 (YKR048C), histone chaperone NAP1: chromatin immunoprecipitation-chip, cellular response to heat
- FMP46 (YKR049C), putative redox protein: chromatin immunoprecipitation-chip, cellular response to heat
- TRK2 (YKR050W), Trk2p: chromatin immunoprecipitation-chip, cellular response to heat
- RHO4 (YKR055W), Rho family GTPase RHO4: chromatin immunoprecipitation-chip, cellular response to heat
- TVP38 (YKR088C), Tvp38p: chromatin immunoprecipitation-chip, cellular response to heat
- GEX2 (YKR106W), glutathione exchanger: chromatin immunoprecipitation-chip, cellular response to heat
- DNM1 (YLL001W), dynamin-related GTPase DNM1: chromatin immunoprecipitation-chip, cellular response to heat
- SPO75 (YLL005C), Spo75p: chromatin immunoprecipitation-chip, cellular response to heat
- KNS1 (YLL019C), serine/threonine protein kinase KNS1: chromatin immunoprecipitation-chip, cellular response to heat
- FRA1 (YLL029W), aminopeptidase P: chromatin immunoprecipitation-chip, cellular response to heat
- UBI4 (YLL039C), ubiquitin: chromatin immunoprecipitation-chip, cellular response to heat
- YLL053C, uncharacterized protein: chromatin immunoprecipitation-chip, cellular response to heat
- YCT1 (YLL055W), Yct1p: chromatin immunoprecipitation-chip, cellular response to heat
- YLL066W-B, uncharacterized protein: chromatin immunoprecipitation-chip, cellular response to heat
- SSL1 (YLR005W), TFIIH/NER complex subunit SSL1: chromatin immunoprecipitation-chip, cellular response to heat
- NSE1 (YLR007W), Smc5-Smc6 complex subunit NSE1: chromatin immunoprecipitation-chip, cellular response to heat
- PAM18 (YLR008C), Pam18p: chromatin immunoprecipitation-chip, cellular response to heat
- RLP24 (YLR009W), ATPase-activating ribosome biosynthesis protein: chromatin immunoprecipitation-chip, cellular response to heat
- MEU1 (YLR017W), S-methyl-5-thioadenosine phosphorylase: chromatin immunoprecipitation-chip, cellular response to heat
- UBR2 (YLR024C), putative ubiquitin-protein ligase UBR2: chromatin immunoprecipitation-chip, cellular response to heat
- YLR030W, uncharacterized protein: chromatin immunoprecipitation-chip, cellular response to heat
- SMF3 (YLR034C), putative divalent metal ion transporter SMF3: chromatin immunoprecipitation-chip, cellular response to heat
- ERG3 (YLR056W), C-5 sterol desaturase: chromatin immunoprecipitation-chip, cellular response to heat
- MNL2 (YLR057W), putative mannosidase MNL2: chromatin immunoprecipitation-chip, cellular response to heat
- SPC3 (YLR066W), signal peptidase complex subunit SPC3: chromatin immunoprecipitation-chip, cellular response to heat
- LAM6 (YLR072W), Lam6p: chromatin immunoprecipitation-chip, cellular response to heat
- SIC1 (YLR079W), cyclin-dependent protein serine/threonine kinase inhibiting protein SIC1: chromatin immunoprecipitation-chip, cellular response to heat
- GEP5 (YLR091W), Gep5p: chromatin immunoprecipitation-chip, cellular response to heat
- SUL2 (YLR092W), sulfate permease: chromatin immunoprecipitation-chip, cellular response to heat
- MIM2 (YLR099W-A), Mim2p: chromatin immunoprecipitation-chip, cellular response to heat
- ERG27 (YLR100W), 3-keto-steroid reductase: chromatin immunoprecipitation-chip, cellular response to heat
- RKM5 (YLR137W), S-adenosylmethionine-dependent methyltransferase: chromatin immunoprecipitation-chip, cellular response to heat
- SLS1 (YLR139C), Sls1p: chromatin immunoprecipitation-chip, cellular response to heat
- PEP3 (YLR148W), tethering complex subunit PEP3: chromatin immunoprecipitation-chip, cellular response to heat
- YLR157C-B, gag-pol fusion protein: chromatin immunoprecipitation-chip, cellular response to heat
- YLR159C-A, uncharacterized protein: chromatin immunoprecipitation-chip, cellular response to heat
- YLR162W, uncharacterized protein: chromatin immunoprecipitation-chip, cellular response to heat
- RRT15 (YLR162W-A), Rrt15p: chromatin immunoprecipitation-chip, cellular response to heat
- APS1 (YLR170C), Aps1p: chromatin immunoprecipitation-chip, cellular response to heat
- YLR177W, uncharacterized protein: chromatin immunoprecipitation-chip, cellular response to heat
- TFS1 (YLR178C), Tfs1p: chromatin immunoprecipitation-chip, cellular response to heat
- VTA1 (YLR181C), Vta1p: chromatin immunoprecipitation-chip, cellular response to heat
- SKG3 (YLR187W), Skg3p: chromatin immunoprecipitation-chip, cellular response to heat
- UPS1 (YLR193C), Ups1p: chromatin immunoprecipitation-chip, cellular response to heat
- MSS51 (YLR203C), Mss51p: chromatin immunoprecipitation-chip, cellular response to heat
- QRI5 (YLR204W), mitochondrial 37S ribosomal protein mS38 QRI5: chromatin immunoprecipitation-chip, cellular response to heat

Regulator: MED4
Regulator gene: YOR174W, Med4p
